Kinetic measurements of one enzymatic reaction
Solanum tuberosum: L-galactonolactone dehydrogenase (EC 1.3.2.3). Source: L-Galactono-gamma-Lactone Dehydrogenase Activity and Vitamin C Content in Fresh-Cut Potatoes Stored under Controlled Atmospheres (PMID 12848501).
  - forward direction; rate law Substrate inhibition; pH 8, 25 °C; Vmax 3.083e-08 ± 2e-09 M s^-1, Km(L-Galactono-1,4-lactone) 0.0006 ± 4e-05 M, concentration(Ferricytochrome c) 6e-05 M, concentration(unknown compound) 0.3 mg/ml, concentration(L-Galactono-1,4-lactone) 0.00012 to 0.006 M, Vmax/Km(L-Galactono-1,4-lactone) 5.167e-05 ± 4.833e-06 s^-1, Ki(L-Galactono-1,4-lactone) 0.00163 ± 0.00015 M
  - forward direction; rate law Substrate inhibition; pH 8, 25 °C; concentration(L-Galactono-1,4-lactone) 0.00012 to 0.006 M, Km(L-Galactono-1,4-lactone) 0.00023 ± 1e-05 M, Vmax/Km(L-Galactono-1,4-lactone) 0.0001233 ± 1.133e-05 s^-1, concentration(unknown compound) 0.3 mg/ml, Ki(L-Galactono-1,4-lactone) 0.00447 ± 0.00041 M, Vmax 2.85e-08 ± 1.833e-09 M s^-1, concentration(Ferricytochrome c) 6e-05 M
  - forward direction; rate law Substrate inhibition; pH 8, 25 °C; concentration(Ferricytochrome c) 6e-05 M, Km(L-Galactono-1,4-lactone) 0.00109 ± 5e-05 M, Vmax/Km(L-Galactono-1,4-lactone) 5.833e-05 ± 4.667e-06 s^-1, concentration(unknown compound) 0.3 mg/ml, concentration(L-Galactono-1,4-lactone) 0.00012 to 0.006 M, Ki(L-Galactono-1,4-lactone) 0.00095 ± 8e-05 M, Vmax 6.433e-08 ± 4.167e-09 M s^-1
  - forward direction; rate law Substrate inhibition; pH 8, 25 °C; Km(L-Galactono-1,4-lactone) 0.00041 ± 3e-05 M, concentration(L-Galactono-1,4-lactone) 0.00012 to 0.006 M, Vmax 2.5e-08 ± 1.333e-09 M s^-1, concentration(unknown compound) 0.3 mg/ml, concentration(Ferricytochrome c) 6e-05 M, Ki(L-Galactono-1,4-lactone) 0.00157 ± 0.00013 M, Vmax/Km(L-Galactono-1,4-lactone) 6e-05 ± 5.833e-06 s^-1
  - forward direction; rate law Substrate inhibition; pH 8, 25 °C; Vmax/Km(L-Galactono-1,4-lactone) 2.167e-05 ± 1.833e-06 s^-1, concentration(Ferricytochrome c) 6e-05 M, concentration(L-Galactono-1,4-lactone) 0.00012 to 0.006 M, concentration(unknown compound) 0.3 mg/ml, Vmax 9.5e-09 ± 5e-10 M s^-1, Km(L-Galactono-1,4-lactone) 0.00042 ± 3e-05 M, Ki(L-Galactono-1,4-lactone) 0.00681 ± 0.00051 M

Reaction: 2 Ferricytochrome c + L-Galactono-1,4-lactone <-> L-Ascorbate + 2 Ferrocytochrome c (SABIO-RK)